Pathway figure: Mesaconase/Fumarase FumD in Escherichia coli O157:H7 and Promiscuity of Escherichia coli Class I Fumarases FumA and FumB
Paper: Mesaconase/Fumarase FumD in Escherichia coli O157:H7 and Promiscuity of Escherichia coli Class I Fumarases FumA and FumB. Miriam Kronen, et al. PLoS One. 2015;10(12):e0145098. PMC4682846, F2
Possible Homo sapiens genes, matched automatically to the figure's text: SCGB1D4

Caption: Enzymes: 1, mesaconase; 2, succinyl-CoA:(S)-citramalate CoA-transferase; 3, (S)-citramalyl-CoA lyase; 4, glutamate mutase; 5, methylaspartate ammonia-lyase; 6, citramalate lyase.
